Thiamine metabolism in Zea mays
Subsystem of Published model iRS1563, a genome-scale metabolic model of Zea mays. It holds 10 reactions and 10 genes.
The model file names no subsystems; reactions are grouped by the subsystem or pathway that their identifiers have in BiGG, VMH, KEGG or MetaCyc, so a group may be only a fragment of its pathway.

1. rxn02485 (R03472_c)
   Aminoimidazole ribotide → 4-Amino-5-hydroxymethyl-2-methylpyrimidine  (cytoplasm)

2. Thiamin hydrolase (R02133_c)
   4-Amino-5-hydroxymethyl-2-methylpyrimidine + 5-(2-Hydroxyethyl)-4-methylthiazole → H2O + Thiamine  (cytoplasm)

3. ATP:thiamine diphosphotransferase (R00619_c)
   ATP + Thiamine → AMP + Thiamin diphosphate + 2 H+  (cytoplasm)
   Genes: GRMZM2G454425

4. Thiamin diphosphate phosphohydrolase (R00615_c)
   H2O + Thiamin diphosphate → Orthophosphate + H+ + Thiamin monophosphate  (cytoplasm)
   Genes: LOC103634608 [GRMZM2G124209] or LOC103634608 [GRMZM2G124209]

5. thiamin monophosphate phosphohydrolase (R02135_c)
   Orthophosphate + Thiamine → H2O + Thiamin monophosphate  (cytoplasm)
   Genes: (LOC100191513 [GRMZM2G088689] and LOC100273293 [GRMZM2G037614] and LOC100273293 [GRMZM2G037614] and LOC100191513 [GRMZM2G088689]) or LOC100191513 [GRMZM2G088689]

6. ATP:4-methyl-5-(2-hydroxyethyl)-thiazole 2-phosphotransferase (R04448_c)
   ATP + 5-(2-Hydroxyethyl)-4-methylthiazole → ADP + 2 H+ + 4-Methyl-5-(2-phosphoethyl)-thiazole  (cytoplasm)
   Genes: LOC103649574 [GRMZM2G166597]

7. 2-Methyl-4-amino-5-hydroxymethylpyrimidine-diphosphate:4-methyl-5- (2-phosphoethyl)-thiazole 2-methyl-4-aminopyridine-5-methenyltransferase (R03223_c)
   H+ + 4-Methyl-5-(2-phosphoethyl)-thiazole + 2-Methyl-4-amino-5-hydroxymethylpyrimidine diphosphate → Diphosphate + Thiamin monophosphate  (cytoplasm)
   Genes: LOC541699 [GRMZM2G145715] and LOC541700 [GRMZM2G127798]

8. ATP:4-amino-2-methyl-5-phosphomethylpyrimidine phosphotransferase (R04509_c)
   ATP + 4-Amino-2-methyl-5-phosphomethylpyrimidine → ADP + H+ + 2-Methyl-4-amino-5-hydroxymethylpyrimidine diphosphate  (cytoplasm)
   Genes: LOC100144301 [GRMZM2G048821]

9. 1-Deoxy-D-xylulose-5-phosphate pyruvate-lyase (carboxylating) (R05636_c)
   Pyruvate + H+ + D-Glyceraldehyde 3-phosphate → CO2 + 1-Deoxy-D-xylulose 5-phosphate  (cytoplasm)

10. L-cysteine:[ThiI] sulfurtransferase (R07460_c)
   L-Cysteine + [Enzyme]-cysteine → L-Alanine + [Enzyme]-S-sulfanylcysteine  (cytoplasm)
   Genes: LOC100272556 [GRMZM2G130375] or GRMZM2G032496